Zinc Sulfate
Acanthogobius hasta, Comparative Toxicogenomics Database, MeSH D019287

Effects on cell and tissue processes:
- Zinc Sulfate results in decreased lipid biosynthetic process, in Liver (PMID 26602879)
- Zinc Sulfate results in decreased lipid droplet formation, in Liver (PMID 26602879)
- Zinc Sulfate results in decreased vacuole organization, in Liver (PMID 26602879)
